One subsystem of Ankrah2021 - Genome scale metabolic model of Drosophila gut microbe Lactobacillus plantarum (BioModels MODEL2002040006), a genome-scale metabolic model of Lactiplantibacillus plantarum: 3 reactions and 4 genes.

- 2-Dehydropantoate + H+ + NADPH → NADP+ + (R)-Pantoate in the cytoplasm. 2-dehydropantoate 2-reductase (EC 1.1.1.169), encoded by LpDm1_0559 or LpDm1_2117 or LpDm1_1109.
- L-Aspartate + H+ → beta-Alanine + CO2 in the cytoplasm. Aspartate 1-decarboxylase (EC 4.1.1.11, 4.1.1.15), no gene assigned.
- ATP + (R)-Pantothenate → D-4-Phosphopantothenate + ADP + H+ in the cytoplasm. Pantothenate kinase (EC 2.7.1.33), encoded by LpDm1_1601.

Subsystem: Vitamin B5 (pantothenate) biosynthesis